Adprs (MGI:MGI:2140364)
Organism: Mus musculus
Type: Gene Ontology causal activity model

Annotated activities:
- Adprs acts causally upstream of or within cellular response to superoxide [PMID 24191052]
Other statements:
- Adprs (located in cytoplasm) [PMID 24191052]
- Adprs (located in mitochondrion) [PMID 24191052]
- Adprs (located in nucleus) [PMID 24191052]